Relations of Homo sapiens NME1 in NCI Pathway Interaction Database, through Pathway Commons
These relations were computed from reaction records, so a cited paper may support only one of the underlying steps.

NME1 changes the state of CDC42 [PMID 1429634, 1439791, 1956381, 8798610, 8969170, 10523665 and 44 more].